TIM23(motor) subcomplex (GRPEL1, GRPEL2, HSPA9, TIMM44), mitochondrial
Homo sapiens, CORUM

The mitochondrial import motor consists of chaperone mtHsp70 as the core component together with a heterodimer of cochaperones J-proteins/J-like proteins, NEF (Nucleotide exchange factors), and scaffold protein Tim44. Because interaction of NEF-mtHsp70-Tim44 complex is known to be ATP-sensitive in nature, the coIP was performed in the presence of 2mM ATP. Addition of ATP in the immunoprecipitates resulted in the dissociation of mtHsp70 and Tim44, but the EL1-EL2 subcomplex remained stable, indicating that in humans the NEF paralogs associate with the import motor as a hetero-subcomplex (PMID:28848044). The TIM23 complex is anchored to the inner mitochondrial membrane (IMM) and exists as a hetero-oligomeric complex, composed of various subunits. It consists of an integral membrane embedded core complex as well as an import motor. The core complex contains three essential subunits named TIM17A/B, TIM23, and TIM50. Additionally, the membrane-embedded part has the two non-essential subunits TIM21 and ROMO1. The import motor, also known as the presequence translocase-associated motor (PAM) complex, drives translocation across the IMM, aided by ATP hydrolysis, and consists of TIM44, mtHSP70, DNAJC15/19, TIM16, and GRPEL1/2 (PMID: 34064758).

Synonyms: PAM subcomplex (GRPEL1, GRPEL2, HSPA9, TIMM44), mitochondrial; TIM23motor subcomplex (mtHsp70, GrpEL1, GrpEL2, TIM44)
Functions: PAM complex, Tim23 associated import motor; mitochondrion; protein targeting to mitochondrion; mitochondrial transport; protein import into mitochondrial matrix; heat shock protein binding
Cell line: HeLa cells; HEK293T cells
Purification: coimmunoprecipitation
Reference: PMID 28848044

Subunits (4):
- HSPA9 (heat shock protein family A (Hsp70) member 9): Stress-70 protein, mitochondrial
- GRPEL1 (GrpE like 1, mitochondrial): GrpE protein homolog 1, mitochondrial
- GRPEL2 (GrpE like 2, mitochondrial): GrpE protein homolog 2, mitochondrial
- TIMM44 (translocase of inner mitochondrial membrane 44): Mitochondrial import inner membrane translocase subunit TIM44
